Organism: Pyricularia oryzae (strain 70-15 / ATCC MYA-4617 / FGSC 8958) (Rice blast fungus) (Magnaporthe oryzae)

Member: Phosphatidylethanolamine N-methyltransferase, gene CHO2, UniProt A4RHN5, EC 2.1.1.17
  a 1,2-diacyl-sn-glycero-3-phosphoethanolamine + S-adenosyl-L-methionine = a 1,2-diacyl-sn-glycero-3-phospho-N-methylethanolamine + S-adenosyl-L-homocysteine + H(+) [RHEA:11164]
  Location: Endoplasmic reticulum membrane; Multi-pass membrane protein
  Evidence for the pathway: by sequence model

Pathway: phosphatidylcholine biosynthesis (phospholipid metabolism) in Pyricularia oryzae (strain 70-15 / ATCC MYA-4617 / FGSC 8958) (Rice blast fungus) (Magnaporthe oryzae).
